EC 7.6.2.9: ABC-type quaternary amine transporter

Reaction catalysed:
- a quaternary ammonium(out) + ATP + H2O = a quaternary ammonium(in) + ADP + phosphate + H(+)
Other names: glycine betaine ABC transporter; quaternary-amine ABC transporter; quaternary-amine-transporting ATPase
Comments:
- An ATP-binding cassette (ABC) type transporter, characterized by the presence of two similar ATP-binding domains/proteins and two integral membrane domains/proteins.
- Does not undergo phosphorylation during the transport process.
- A bacterial enzyme that interacts with an extracytoplasmic substrate binding protein and mediates the high affinity uptake of quaternary amine derivatives.
- Formerly EC 3.6.3.32.
Class: Translocases (EC 7.-.-.-) > Catalysing the translocation of other compounds (EC 7.6.-.-) > Linked to the hydrolysis of a nucleoside triphosphate (EC 7.6.2.-)
Rhea reactions: a quaternary ammonium(out) + ATP + H2O = a quaternary ammonium(in) + ADP + phosphate + H(+) (RHEA:11036); ergothioneine(out) + ATP + H2O = ergothioneine(in) + ADP + phosphate + H(+) (RHEA:76247)

Swiss-Prot proteins (9 in 8 organisms):
- Bacillus subtilis (strain 168): opuAA (P46920)
- Helicobacter pylori (strain DSM 105292 / G27): egtV (B5Z7I4)
- Lactococcus lactis subsp. lactis (strain IL1403) (Streptococcus lactis): opuAA (Q9KIF7)
- Listeria monocytogenes: opuCA (Q9KHT9)
- Listeria monocytogenes serotype 1/2a (strain 10403S): gbuA (Q9RR46), opuCA (G2JZ44)
- Pelagibacter ubique (strain HTCC1062): tmoW (Q4FL37)
- Ruegeria pomeroyi (strain ATCC 700808 / DSM 15171 / DSS-3) (Silicibacter pomeroyi): tmoW (Q5LT65)
- Streptococcus pneumoniae serotype 2 (strain D39 / NCTC 7466): egtUA (A0A0H2ZLL3)
